A human disease entry

[Genes]
FBN2 (fibrillin 2)

Name of this disease: Congenital contractural arachnodactyly
KEGG disease H00660
Also called: Beals syndrome
Category: Congenital malformation

Congenital contractural arachnodactyly (CCA) or Beals syndrome is an autosomal dominant disorder characterized by a Marfan-like appearance and arachnodactyly. Most affected individuals have 'crumpled' ears, contractures of major joints, and camptodactyly. Additional features include muscular hypoplasia and scoliosis. In contrast to Marfan syndrome, CCA does not affect the aorta or the eyes.

[Parent group]
Distal arthrogryposis

[Classification]
Human diseases in ICD-11 classification > 20 Developmental anomalies > Multiple developmental anomalies or syndromes > LD28  Syndromes with connective tissue involvement as a major feature

[Comment]
For Marfan syndrome, see H00653.

[Cross-references]
ICD-11: LD28.00
MeSH: C536211
OMIM: 121050

[References]
Robinson PN et al. The molecular genetics of Marfan syndrome and related disorders. J Med Genet 43:769-87 (2006) doi:10.1136/jmg.2005.039669
Robinson PN and Godfrey M. The molecular genetics of Marfan syndrome and related microfibrillopathies. J Med Genet 37:9-25 (2000) doi:10.1136/jmg.37.1.9
Putnam EA et al. Fibrillin-2 (FBN2) mutations result in the Marfan-like disorder, congenital contractural arachnodactyly. Nat Genet 11:456-8 (1995) PMID:7493032
Godfrey M. Congenital Contractural Arachnodactyly GeneReviews (1993)
